Glycine biosynthesis in Cytophaga hutchinsonii (strain ATCC 33406 / DSM 1761 / CIP 103989 / NBRC 15051 / NCIMB 9469 / D465)

Class: Amino-acid biosynthesis

Sub-pathway: glycine from L-serine
Step 1 of 1: Serine hydroxymethyltransferase, gene glyA (CHU_3633), UniProt Q11NZ7, EC 2.1.2.1
  (6R)-5,10-methylene-5,6,7,8-tetrahydrofolate + glycine + H2O = (6S)-5,6,7,8-tetrahydrofolate + L-serine [RHEA:15481]
  Cofactors: pyridoxal 5'-phosphate
  Location: Cytoplasm
  Function: Catalyzes the reversible interconversion of serine and glycine with tetrahydrofolate (THF) serving as the one-carbon carrier. This reaction serves as the major source of one-carbon groups required for the biosynthesis of purines, thymidylate, methionine, and other important biomolecules. Also exhibits THF-independent aldolase activity toward beta-hydroxyamino acids, producing glycine and aldehydes, via a retro-aldol mechanism.
  Evidence for the pathway: by sequence model
